dodecanal + O2 + H2O = dodecanoate + H2O2 + H(+)
Rhea reaction RHEA:59004

Left side:
- dodecanal: CHEBI:27836; formula C12H24O, charge 0; SMILES CCCCCCCCCCCC=O
- O2 [dioxygen]: CHEBI:15379; formula O2, charge 0; SMILES O=O
- H2O [water]: CHEBI:15377; formula H2O, charge 0; SMILES O
Right side:
- dodecanoate: CHEBI:18262; formula C12H23O2, charge -1; SMILES CCCCCCCCCCCC(=O)[O-]
- H2O2 [hydrogen peroxide]: CHEBI:16240; formula H2O2, charge 0; SMILES OO
- H(+) [hydron]: CHEBI:15378; formula H, charge 1; SMILES [H+]
Reaction SMILES (left to right): [H]C(=O)CCCCCCCCCCC.O=O.[H]O[H]>>CCCCCCCCCCCC(=O)[O-].[H]OO[H].[H+]
Status: approved, chemically balanced.
Gene Ontology function: GO:0004031 aldehyde oxidase activity
Specific form of: an aldehyde + O2 + H2O = a carboxylate + H2O2 + H(+) (RHEA:16829)

Enzymes curated in Swiss-Prot (1 proteins, 1 organisms):
- Arabidopsis thaliana (Mouse-ear cress): AAO4, Aldehyde oxidase 4 (Q7G191; experimental; PMID:28188272)

Literature: PMID:28188272
